EC 3.1.3.26: 4-phytase (BRENDA) (part 3 of 14)

Substrates and products:
- ammonium vanadate and ammonium molybdate staining method for activity determination. The recombinant enzyme produces myo-inositol pentakisphosphate, myo-inositol tetrakisphosphate, and myo-inositol triphosphate from myo-inositol hexakisphosphate, respectively; Bifidobacterium pseudocatenulatum, Bifidobacterium longum subsp. infantis, Bifidobacterium longum subsp. infantis S12, Bifidobacterium longum subsp. infantis JCM 1222, Bifidobacterium longum subsp. infantis NCTC 11817, Bifidobacterium longum subsp. infantis DSM 20088, Bifidobacterium longum subsp. infantis ATCC 15697, Bifidobacterium pseudocatenulatum ATCC 27919 [Garcia-Mantrana 2016]
- among the many phosphate conjugate substrates PhyA shows fairly high specificity for phytate; Penicillium oxalicum, Penicillium oxalicum PJ3 [Lee 2015]
- color reagents, containing 33.3% v/v nitric acid, 10% w/v ammonium molybdate, and 0.24% w/v ammonium vanadate v/v in a 2:1:1 ratio, for stop of enzyme reaction and product determination; Rhodotorula mucilaginosa, Rhodotorula mucilaginosa JMUY14 [Yu 2015]
- enzyme PhyA efficiently releases phosphate from feedstuffs such as soybean, rich bran, and corn meal. The enzyme shows significant substrate specificity for phytate and only low activity with 4-nitrophenyl phosphate, diphosphate, 2-naphthyl phosphate, alpha-glyceryl phosphate, beta-glycerylphosphate, glucose 1-phosphate, fructose 1-phosphate, fructose 6-phosphate, AMP, ADP, and ATP; Penicillium oxalicum, Penicillium oxalicum KCTC6440 [Kim 2015]
- enzyme exhibits phytase and acid phosphatase activity; Aspergillus niger [Wang 2004a]
- enzyme hydrolyzes phytate, the enzyme may be a 3-phytase, EC 3.1.3.8, or a 4-phytase (synonym 6-phytase, EC 3.1.3.26). The product of the hydrolysis of myo-inositol hexakisphosphate to 1D-myo-inositol 1,2,4,5,6-pentakisphosphate (3-phytase) or 1D-myo-inositol 1,2,3,5,6-pentakisphosphate (4-phytase) (i.e. 1L-myo-inositol 1,2,3,4,5-pentakisphosphate if 1L numbering is applied) has not been analyzed. The reaction was monitored by analyzing the released phosphate; Serratia plymuthica, Serratia plymuthica IC1270 [Shedova 2008]
- hydrolysis of insoluble metal-phytates, overview. The enzyme is also active with 4-nitrophenyl phosphate, sodium diphosphate, glucose-1-phosphate, and glucose-6-phosphate; Enterobacter sp. ACSS [Chanderman 2016]
- less than 5% of the activity with myo-inositol hexakisphosphate with: ATP, ADP, glycerophosphate, glucose 1-phosphate, glucose 6-phosphate, fructose 6-phosphate and mannose 6-phosphate; Citrobacter braakii, Citrobacter braakii YH-15 [Kim 2003]
- lower activity with 4-nitrophenyl phosphate, no or poor activity with AMP, ADP, ATP, GTP, NADP+, glucose 1-phosphate, and glucose 6-phosphate; uncultured bacterium [Tan 2015]
- no activity with 4-nitrophenyl phosphate, beta-glycerophosphate, glucose 6-phosphate, sodium glycerophosphate, AMP, ADP and ATP; Bacillus sp. (in: Bacteria), Bacillus sp. (in: Bacteria) KHU-10 [Choi 2001]
- no cleavage of myo-inositol 2-phosphate, 1,2-cyclic inositol phosphate, Na-3-glycerophosphate; Vigna radiata var. radiata [Maiti 1979]
- no considerable activity with other phosphorylated substrates like ATP, ADP, dSPP, pNPP, glucose 6-phosphate, and fructose 6-phosphate; Priestia aryabhattai, Priestia aryabhattai RS1 [Pal Roy 2017]
- substrate specificity of the recombinant isozyme, overview; Oryza sativa Japonica Group, Oryza sativa Japonica Group Himalaya [Dionisio 2011]
- the enzyme also shows phosphate-monoester phosphohydrolase activity, EC 3.1.3.2; Hordeum vulgare [Holme 2017]
- the enzyme catalyzes phosphate release from cereals such as corn, soybean, and wheat; Penicillium chrysogenum, Penicillium chrysogenum CCT 1273 [Ribeiro Correa 2015]
- the enzyme is also active with glucose 6-phosphate, but not with NADP+, ATP, and diphosphate; Loigolactobacillus coryniformis, Loigolactobacillus coryniformis MH121153 [Demir 2018]
- the enzyme shows broad substrate specificity, but the highest activity is observed with phytic acid. Other substrates are 4-nitrophenyl phosphate, ATP, glucose-6-phosphate, and glycerol-3-phosphate. Phosphate detection by ammonium heptamolybdate reagent; Burkholderia sp. a13(2014), Burkholderia sp. a13(2014) JCM 30421 [Graminho 2015]
- the enzyme shows no or poor activity with ATP, ADP, 4-nitrophenyl phosphate, diphosphate, glucose 6-phosphate, and fructose 6-phosphate; Shigella sp. CD2 [Pal Roy 2016]
- the ferrous sulfate-molybdenum blue method is used for enzyme activity detection; Yersinia rohdei, Yersinia kristensenii [Niu 2017]
- 1-naphthyl phosphate + H2O -> 1-naphthol + phosphate; Secale cereale, Avena sativa, Lupinus albus, Triticum aestivum [Greiner 1998, Greiner 1999, Greiner 2002, Bohn 2007]
- 1-naphthyl phosphate + H2O -> 1-naphthol + phosphate (130% of the activity with myo-inositol hexakisphosphate); Corylus avellana [Andriotis 2003]
- 1-naphthyl phosphate + H2O -> 1-naphthol + phosphate (74% of the activity with myo-inositol hexakisphosphate); Aspergillus niger [Casey 2003]
- 1-naphthyl phosphate + H2O -> 1-naphthol + phosphate (89.6% of the activity with myo-inositol hexakisphosphate); Rhizopus microsporus var. oligosporus [Casey 2004]
- 2-glycerophosphate + H2O -> glycerate + phosphate; Lupinus albus [Greiner 2002]
- 2-naphthyl phosphate + H2O -> 2-naphthol + phosphate; Secale cereale, Avena sativa, Lupinus albus [Greiner 1998, Greiner 1999, Greiner 2002]
- 2-naphthyl phosphate + H2O -> 2-naphthol + phosphate (63.6% of the activity with myo-inositol hexakisphosphate); Aspergillus niger [Casey 2003]
- 2-naphthyl phosphate + H2O -> 2-naphthol + phosphate (97.1% of the activity with myo-inositol hexakisphosphate); Rhizopus microsporus var. oligosporus [Casey 2004]
- 3-phosphoglycerate + H2O -> glycerate + phosphate; Aspergillus fumigatus [Tomschy 2002, Tomschy 2000b]
- 4-nitrophenyl phosphate + H2O -> 4-nitrophenol + phosphate; Aspergillus fumigatus, Aspergillus ficuum, Lupinus albus, Thermothelomyces heterothallicus, Cyberlindnera fabianii, Cyberlindnera fabianii J640 [Rodriguez 2000, Ullah 2000, Ullah 2003b, Greiner 2002, Singh 2008, Watanabe 2009]
- 4-nitrophenyl phosphate + H2O -> 4-nitrophenol + phosphate (101% of the activity with myo-inositol hexakisphosphate); Corylus avellana [Andriotis 2003]
- 4-nitrophenyl phosphate + H2O -> 4-nitrophenol + phosphate (11% of the activity with myo-inositol hexakisphosphate); Citrobacter braakii, Citrobacter braakii YH-15 [Kim 2003]
- 4-nitrophenyl phosphate + H2O -> 4-nitrophenol + phosphate (39.8% of the activity with myo-inositol hexakisphosphate); Aspergillus niger [Casey 2003]
- 4-nitrophenyl phosphate + H2O -> 4-nitrophenol + phosphate (59.6% of the activity with myo-inositol hexakisphosphate); Rhizopus microsporus var. oligosporus [Casey 2004]
- 4-nitrophenyl phosphate + H2O -> 4-nitrophenol + phosphate (The enzyme may be a 3-phytase, EC 3.1.3.8, or a 4-phytase (synonym 6-phytase, EC 3.1.3.26). The product of the hydrolysis of myo-inositol hexakisphosphate to 1D-myo-inositol 1,2,4,5,6-pentakisphosphate (3-phytase) or 1D-myo-inositol 1,2,3,5,6-pentakisphosphate (4-phytase) (i.e. 1L-myo-inositol 1,2,3,4,5-pentakisphosphate if 1L numbering is applied) has not been analyzed. The reaction was monitored by analyzing the released phosphate); Peniophora lycii [Correia 2008]
- 4-nitrophenyl phosphate + H2O reaction is nearly as efficient as on phytate; products: 4-nitrophenol + phosphate; Wickerhamomyces anomalus [Vohra 2001]
- 4-nitrophenylphosphate + H2O -> 4-nitrophenol + phosphate; Aspergillus fumigatus [Tomschy 2002, Tomschy 2000b]
- 5'-ATP + H2O -> ? (250% of the activity with myo-inositol hexakisphosphate); Corylus avellana [Andriotis 2003]
- ADP + H2O -> ?; Secale cereale, Avena sativa, Rattus norvegicus, Lupinus albus [Greiner 1998, Greiner 1999, Yang 1991, Greiner 2002]
- ADP + H2O -> ? (14.2% of the activity with myo-inositol hexakisphosphate); Rhizopus microsporus var. oligosporus [Casey 2004]
- ADP + H2O -> ? (25.6% of the activity with myo-inositol hexakisphosphate); Aspergillus niger [Casey 2003]
- ADP + H2O -> AMP + phosphate; Bacillus subtilis [Farhat 2008]
- alpha-glycerophosphate + H2O -> glycerol + phosphate; Cyberlindnera fabianii, Cyberlindnera fabianii J640 [Watanabe 2009]
- AMP + H2O -> adenosine + phosphate; Secale cereale, Avena sativa, Rattus norvegicus, Lupinus albus [Greiner 1998, Greiner 1999, Yang 1991, Greiner 2002]
- AMP + H2O -> adenosine + phosphate (25.0% of the activity with myo-inositol hexakisphosphate); Rhizopus microsporus var. oligosporus [Casey 2004]
- AMP + H2O -> adenosine + phosphate (9.7fold higher activity than with myo-inositol hexakisphosphate); Phaseolus vulgaris [Lolas 1977]
- AMP + phosphate -> adenosine + phosphate (43.9% of the activity with myo-inositol hexakisphosphate); Aspergillus niger [Casey 2003]
- ATP + H2O -> ?; Secale cereale, Avena sativa, Brassica sp., Glycine max, Vigna radiata var. radiata, Zea mays, Rattus norvegicus, Lupinus albus, Aspergillus fumigatus [Greiner 1998, Greiner 1999, Houde 1990, Gibson 1988, Mandal 1972, Laboure 1993, Yang 1991, Greiner 2002, Hegeman 2001, Tomschy 2000b]
- ATP + H2O -> ? (22.3% of the activity with myo-inositol hexakisphosphate); Rhizopus microsporus var. oligosporus [Casey 2004]
- ATP + H2O -> ? (38.8% of the activity with myo-inositol hexakisphosphate); Aspergillus niger [Casey 2003]
- ATP + H2O -> ADP + phosphate; Bacillus subtilis [Farhat 2008]
- ATP + H2O reaction is nearly as efficient as on phytate; products: (not stated); Wickerhamomyces anomalus [Vohra 2001]
- beta-glycerophosphate + H2O -> glycerol + phosphate; Aspergillus fumigatus, Cyberlindnera fabianii, Cyberlindnera fabianii J640 [Tomschy 2002, Tomschy 2000b, Watanabe 2009]
- bis(p-nitrophenyl)phosphate + H2O -> ?; Glycine max [Gibson 1988]
- D-fructose 1,6-diphosphate + H2O -> ?; Lupinus albus [Greiner 2002]
- D-fructose 1,6-diphosphate + H2O -> ? (146% of the activity with myo-inositol hexakisphosphate); Corylus avellana [Andriotis 2003]
- D-fructose 6-phosphate + H2O -> D-fructose + phosphate; Secale cereale, Avena sativa, Lupinus albus, Aspergillus niger [Greiner 1998, Greiner 1999, Greiner 2002, Kim 2006]
- D-glucose 1-phosphate + H2O -> D-glucose + phosphate; Cyberlindnera fabianii [Watanabe 2009]
- D-glucose 1-phosphate + H2O -> D-glucose + phosphate (28.6% of the activity with myo-inositol hexakisphosphate); Aspergillus niger [Casey 2003]
- D-glucose 1-phosphate + H2O -> D-glucose + phosphate (92.0% of the activity with myo-inositol hexakisphosphate); Rhizopus microsporus var. oligosporus [Casey 2004]
- D-glucose 6-phosphate + H2O -> D-glucose + phosphate; Lupinus albus, Cyberlindnera fabianii, Cyberlindnera fabianii J640 [Greiner 2002, Watanabe 2009]
- D-glucose 6-phosphate + H2O -> D-glucose + phosphate (78.5% of the activity with myo-inositol hexakisphosphate); Corylus avellana [Andriotis 2003]
- D-glucose 6-phosphate + H2O reaction is nearly as efficient as on phytate; products: glucose + phosphate; Wickerhamomyces anomalus [Vohra 2001]
- D-ribose 5-phosphate + H2O -> D-ribose + phosphate (50% of the activity with myo-inositol hexakisphosphate); Corylus avellana [Andriotis 2003]
- diphosphate + H2O -> 2 phosphate; Secale cereale, Avena sativa, Brassica sp., Glycine max, Zea mays, Lupinus albus [Greiner 1998, Greiner 1999, Houde 1990, Gibson 1988, Laboure 1993, Greiner 2002]
- diphosphate + H2O -> 2 phosphate (438.5% of the activity with myo-inositol hexakisphosphate); Corylus avellana [Andriotis 2003]
- diphosphate + H2O -> 2 phosphate (735fold higher activity than with myo-inositol hexakisphosphate); Phaseolus vulgaris [Lolas 1977]
- fructose 1,6-bisphosphate + H2O -> ?; Aspergillus fumigatus [Tomschy 2000b]
- fructose 1,6-diphosphate + H2O -> ?; Secale cereale, Avena sativa [Greiner 1998, Greiner 1999]
- glucose 1-phosphate + H2O -> glucose + phosphate; Vigna radiata var. radiata, Lilium longiflorum, Rattus norvegicus [Mandal 1972, Baldi 1988, Yang 1991]
- Glucose 6-phosphate + H2O -> Glucose + phosphate; Secale cereale, Avena sativa, Vigna radiata var. radiata, Rattus norvegicus [Greiner 1998, Greiner 1999, Mandal 1972, Yang 1991]
- glycerol 2-phosphate + H2O -> glycerol + phosphate; Secale cereale, Avena sativa, Brassica sp., Glycine max [Greiner 1998, Greiner 1999, Houde 1990, Gibson 1988]
- glycerol 2-phosphate + H2O -> glycerol + phosphate (19fold higher activity than with myo-inositol hexakisphosphate); Phaseolus vulgaris [Lolas 1977]
- glycerol 2-phosphate + H2O -> glycerol + phosphate (50.8% of the activity with myo-inositol hexakisphosphate); Aspergillus niger [Casey 2003]
- glycerol 2-phosphate + H2O -> glycerol + phosphate (85.6% of the activity with myo-inositol hexakisphosphate); Rhizopus microsporus var. oligosporus [Casey 2004]
- glycerol 3-phosphate + H2O -> glycerol + phosphate; Vigna radiata var. radiata [Mandal 1972]
- glycerol 3-phosphate + H2O -> glycerol + phosphate (15fold higher activity than with myo-inositol hexakisphosphate); Phaseolus vulgaris [Lolas 1977]
- GTP + H2O -> ?; Secale cereale, Avena sativa, Lupinus albus [Greiner 1998, Greiner 1999, Greiner 2002]
- inositol 1,4-diphosphate + H2O -> ?; Rattus norvegicus [Yang 1991]
- inositol pentakisphosphate + H2O -> ?; Vigna radiata var. radiata, Rattus norvegicus [Mandal 1972, Yang 1991]
- inositol pentakisphosphate + H2O -> ? (myo-inositol pentakisphosphate); Zea mays [Laboure 1993]
- inositol tetrakisphosphate + H2O -> ?; Vigna radiata var. radiata [Mandal 1972]
- inositol-1-phosphate + H2O -> inositol + phosphate; Rattus norvegicus [Yang 1991]
- inositol-1-phosphate + H2O -> inositol + phosphate (myo-inositol-1-phosphate, 6% of the activity with myo-inositol hexakisphosphate); Vigna radiata var. radiata [Maiti 1979]
- myo-inositol hexakisphosphate + H2O -> 1D-myo-inositol 1,2,3,5,6-pentakisphosphate + phosphate (strong affinity for sodium phytate as substrate); Escherichia coli [Fakhravar 2018]
- myo-inositol hexakisphosphate + H2O -> 1D-myo-inositol pentakisphosphate + phosphate (absolutely specific for, the phosphate cleavage position is not determined, cf. EC 3.1.3.8 and 3.1.3.26); Priestia aryabhattai, Priestia aryabhattai RS1 [Pal Roy 2017]
- myo-inositol hexakisphosphate + H2O -> 1D-myo-inositol pentakisphosphate + phosphate (phosphate cleavage position is not determined, cf. EC 3.1.3.8 and 3.1.3.26); Pediococcus pentosaceus [Cizeikiene 2015]
- myo-inositol hexakisphosphate + H2O -> 1D-myo-inositol pentakisphosphate + phosphate (phosphate cleavage position is not determined, cf. EC 3.1.3.8 and 3.1.3.26, preferred substrate is sodium phytate); Loigolactobacillus coryniformis, Loigolactobacillus coryniformis MH121153 [Demir 2018]
- myo-inositol hexakisphosphate + H2O -> 1D-myo-inositol pentakisphosphate + phosphate (phosphate cleavage position is not determined, cf. EC 3.1.3.8 and 3.1.3.26, substrate is sodium phytate); Penicillium oxalicum, Penicillium oxalicum KCTC6440, Penicillium oxalicum PJ3 [Kim 2015, Lee 2015]
- myo-inositol hexakisphosphate + H2O -> 1D-myo-inositol pentakisphosphate + phosphate (substrate is sodium phytate or calcium phytate, phosphate cleavage position is not determined, cf. EC 3.1.3.8 and 3.1.3.26); Rhodotorula mucilaginosa, Rhodotorula mucilaginosa JMUY14 [Yu 2015]
- myo-inositol hexakisphosphate + H2O -> ? + phosphate; Typha latifolia, Aspergillus fumigatus, Agrocybe pediades, Ceriporia sp., Trametes pubescens, Peniophora lycii, Bacillus subtilis, Bacillus licheniformis, Aspergillus ficuum, Aspergillus niger, Wickerhamomyces anomalus, Citrobacter braakii, Citrobacter braakii YH-15, Escherichia coli, Klebsiella aerogenes, Pseudomonas sp., Rhizopus arrhizus, Bacillus sp. (in: Bacteria), Bacillus amyloliquefaciens, Selenomonas ruminantium, Candida tropicalis, Neurospora sp., Aspergillus amstelodami, Aspergillus flavus, Schwanniomyces occidentalis, Enterobacter sp., Aspergillus candidus, Penicillium sp., Metschnikowia pulcherrima, Thermomyces lanuginosus, Kluyveromyces lactis, Botrytis cinerea, Aspergillus carbonarius, Thermothelomyces heterothallicus, Klebsiella oxytoca, Aspergillus versicolor, Aspergillus carneus, Rhizopus microsporus var. oligosporus, Schwanniomyces castellii, Rhizopus stolonifer, Blastobotrys adeninivorans, Geotrichum candidum, Aspergillus pseudoglaucus, [Candida] intermedia, Mitsuokella multacida, Aspergillus wentii, Torulaspora delbrueckii, Mucor racemosus, Torulaspora globosa, Lactobacillus amylovorus, Aspergillus terreus, Penicillium caseoicolum, Clavispora lusitaniae, Hanseniaspora valbyensis, Lachancea thermotolerans, Cyberlindnera rhodanensis, Scheffersomyces spartinae, Aspergillus chevalieri, Aspergillus syndowi, Mucor piriformis, Thermomyces dupontii, Schwanniomyces yamadae, Torulaspora pretoriensis, Lachancea kluyveri, Aspergillus nidulans, Bacillus sp. (in: Bacteria) DS1, Aspergillus terreus CBS, Penicillium simplicissimum, Glycine max, Hordeum vulgare, Yersinia rohdei, Yersinia pestis [Hara 1985, Rodriguez 2000, Lassen 2001, Tomschy 2002, Tye 2002, Ullah 2000, Ullah 2002, Mullaney 2002, Ullah 2003a, Ullah 2003b, Casey 2003, Vohra 2001, Kim 2003, Vohra 2003, Tseng 2000, Casey 2004, Hegeman 2001, Tomschy 2000b, Sung 2005, Lee 2005, Huang 2008]
- myo-inositol hexakisphosphate + H2O -> ? + phosphate (The enzyme may be a 3-phytase, EC 3.1.3.8, or a 4-phytase (synonym 6-phytase, EC 3.1.3.26). The product of the hydrolysis of myo-inositol hexakisphosphate to 1D-myo-inositol 1,2,4,5,6-pentakisphosphate (3-phytase) or 1D-myo-inositol 1,2,3,5,6-pentakisphosphate (4-phytase) (i.e. 1L-myo-inositol 1,2,3,4,5-pentakisphosphate if 1L numbering is applied) has not been analyzed. The reaction was monitored by analyzing the released phosphate); Debaryomyces castellii, Debaryomyces castellii CBS 2923, Kodamaea ohmeri, Kodamaea ohmeri BG3, Brevundimonas sp. Gc-2-c, Escherichia coli, Aspergillus japonicus, Aspergillus niger, Aspergillus japonicus BCC18313, Aspergillus niger BCC18081, Papiliotrema laurentii, Papiliotrema laurentii AL27, Bacillus sp. (in: Bacteria), Bacillus sp. (in: Bacteria) DECSR1, Thermothelomyces heterothallicus, Pectobacterium wasabiae, Bacillus subtilis [Ragon 2008, Li 2008, Huang 2009, Kim 2008, Promdonkoy 2009, Pavlova 2008, Ullah 2008a, Ullah 2008b, Rao 2008, Singh 2008, Shao 2008, Farhat 2008]
- myo-inositol hexakisphosphate + H2O -> ? + phosphate (hydrolyzes phytate in a stepwise manner); Lupinus albus [Greiner 2002]
- myo-inositol hexakisphosphate + H2O -> ? + phosphate (product release is the rate limiting step of the reaction); Aspergillus niger, Aspergillus niger NRRL 3135, Aspergillus niger T213 [Tomschy 2000a]
- myo-inositol hexakisphosphate + H2O -> ? + phosphate (product: removal of 5 phosphate residues from each molecule of phytate); Cyberlindnera fabianii, Cyberlindnera fabianii J640 [Watanabe 2009]
- myo-inositol hexakisphosphate + H2O -> ? + phosphate (rapid equilibrium ordered mechanism in which binding of Ca2+ to the active site is necessary for the essential activation of the enzyme. Ca2+ turns out to be also required for the substrate because the enzyme is only able to hydrolyze the calcium-phythate complex); Bacillus amyloliquefaciens, Bacillus amyloliquefaciens S11 [Oh 2001]
- myo-inositol hexakisphosphate + H2O -> ? + phosphate (step-wise hydrolysis of myo-inositol hexakisphosphate); Corylus avellana [Andriotis 2003]
- myo-inositol hexakisphosphate + H2O -> ? + phosphate (the enzyme is able to hydrolyze any of the six phosphate groups of phytate. The reaction is likely to proceed through a direct attack of the metal-bridging water molecule on the phosphorous atom of a substrate and the subsequent stabilization of the pentavalent transition state by the bound calcium ions); Bacillus subtilis [Shin 2001]
- myo-inositol hexakisphosphate + H2O -> ? + phosphate (the enzyme may be a 3-phytase, EC 3.1.3.8, or a 6-phytase, EC 3.1.3.26. The product of the hydrolysis of myo-inositol hexakisphosphate i.e. myo-inositol 1,2,3,4,5-pentakisphosphate or myo-inositol 1,3,4,5,6-pentakisphosphate has not been identified); Saccharomyces cerevisiae, Saccharomyces cerevisiae BY85, Aspergillus niger [Haraldsson 2005, Vats 2005]
- myo-inositol hexakisphosphate + H2O -> ? + phosphate (very specific for phytate); Pseudomonas syringae, Pseudomonas syringae MOK1 [Cho 2003]
- myo-inositol hexakisphosphate + H2O -> ? + phosphate (very specific for, no activity on other phosphate esters); Bacillus sp. (in: Bacteria), Bacillus sp. (in: Bacteria) KHU-10 [Choi 2001]
- myo-inositol hexakisphosphate + H2O -> DL-inositol 1,2,3,4,5-pentaphosphate + phosphate (product: major degradation product); Hafnia alvei [Ariza 2013]
- myo-inositol hexakisphosphate + H2O -> DL-inositol 1,2,3,4,5-pentaphosphate + phosphate (product: major degradation product, plus DL-inositol 1,2,4,5,6-pentaphosphate, DL-inositol 1,2,3,4-tetraphosphate and DL-inositol 1,2,4,6-tetraphosphate); Yersinia kristensenii [Ariza 2013]
- myo-inositol hexakisphosphate + H2O -> DL-inositol 1,2,4,5,6-pentaphosphate + phosphate (product: activity of EC 3.1.3.8, 10-14% of product); Hafnia alvei, Yersinia kristensenii [Ariza 2013]

References:
[Greiner 1998] Greiner, R.; Konietzny, U.; Jany, K.D. Purification and properties of a phytase from rye (1998), J. Food Biochem., 22, 143-161.
[Greiner 1999] Greiner, R.; Alminger, M.L. Purification and characterization of a phytate-degrading enzyme from germinated oat (Avena sativa) (1999), J. Sci. Food Agric., 79, 1453-1460.
[Houde 1990] Houde, R.L.; Alli, I.; Kermasha, S. Purification and characterization of Canola seed (Brassica sp.) phytase (1990), J. Food Biochem., 14, 331-351.
[Gibson 1988] Gibson, D.M.; Ullah, A.H.J. Purification and characterization of phytase from cotyledons of germinating soybean seeds (1988), Arch. Biochem. Biophys., 260, 503-513.
[Hara 1985] Hara, A.; Ebina, S.; Kondo, A.; Funaguma, T. A new type of phytase from pollen of Typha latifolia L. (1985), Agric. Biol. Chem., 49, 3539-3544.
[Lolas 1977] Lolas, G.M.; Markakis, P. The phytase of navy beans (Phaseolus aureus) (1977), J. Food Sci., 42, 1094-1097.
[Mandal 1972] Mandal, N.C.; Burman, S.; Biswas, B.B. Isolation, purification and characterization of phytase from germinating mung beans (1972), Phytochemistry, 11, 495-502.
[Maiti 1979] Maiti, I.B.; Biswas, B.B. Further characterization of phytase from Phaseolus aureus (1979), Phytochemistry, 18, 316-318.
[Laboure 1993] Laboure, A.M.; Gagnon, J.; Lescure, A.M. Purification and characterization of a phytase (myo-inositol-hexakisphosphate phosphohydrolase) accumulated in maize (Zea mays) seedlings during germination (1993), Biochem. J., 295, 413-419.
[Baldi 1988] Baldi, B.G.; Scott, J.J.; Everard, J.D.; Loewus, F.A. Localization of constitutive phytases in lily pollen and properties of the pH 8 form (1988), Plant Sci., 56, 137-147.
[Yang 1991] Yang, W.J.; Matsuda, Y.; Sano, S.I.; Masutani, H.; Nakagawa, H. Purification and characterization of phytase from rat intestinal mucosa (1991), Biochim. Biophys. Acta, 1075, 75-82.
[Rodriguez 2000] Rodriguez, E.; Mullaney, E.J.; Lei, X.G. Expression of the Aspergillus fumigatus phytase gene in Pichia pastoris and characterization of the recombinant enzyme (2000), Biochem. Biophys. Res. Commun., 268, 373-378.
[Lassen 2001] Lassen, S.F.; Breinholt, J.; Ostergaard, P.R.; Brugger, R.; Bischoff, A.; Wyss, M.; Fuglsang, C.C. Expression, gene cloning, and characterization of five novel phytases from four basidiomycete fungi: Peniophora lycii, Agrocybe pediades, a Ceriporia sp., and Trametes pubescens (2001), Appl. Environ. Microbiol., 67, 4701-4707.
[Tomschy 2002] Tomschy, A.; Brugger, R.; Lehmann, M.; Svendsen, A.; Vogel, K.; Kostrewa, D.; Lassen, S.F.; Burger, D.; Kronenberger, A.; van Loon, A.P.; Pasamontes, L.; Wyss, M. Engineering of phytase for improved activity at low pH (2002), Appl. Environ. Microbiol., 68, 1907-1913.
[Tye 2002] Tye, A.J.; Siu, F.K.Y.; Leung, T.Y.C.; Lim, B.L. Molecular cloning and the biochemical characterization of two novel phytases from B. subtilis 168 and B. licheniformis (2002), Appl. Microbiol. Biotechnol., 59, 190-197.
[Ullah 2000] Ullah, A.H.; Sethumadhavan, K.; Lei, X.G.; Mullaney, E.J. Biochemical characterization of cloned Aspergillus fumigatus phytase (phyA) (2000), Biochem. Biophys. Res. Commun., 275, 279-285.
[Ullah 2002] Ullah, A.H.; Sethumadhavan, K.; Mullaney, E.J.; Ziegelhoffer, T.; Austin-Phillips, S. Cloned and expressed fungal phyA gene in alfalfa produces a stable phytase (2002), Biochem. Biophys. Res. Commun., 290, 1343-1348.
[Mullaney 2002] Mullaney, E.J.; Daly, C.B.; Kim, T.; Porres, J.M.; Lei, X.G.; Sethumadhavan, K.; Ullah, A.H. Site-directed mutagenesis of Aspergillus niger NRRL 3135 phytase at residue 300 to enhance catalysis at pH 4.0 (2002), Biochem. Biophys. Res. Commun., 297, 1016-1020.
[Ullah 2003a] Ullah, A.H.J.; Sethumadhavan, K. PhyA gene product of Aspergillus ficuum and Peniophora lycii produces dissimilar phytases (2003), Biochem. Biophys. Res. Commun., 303, 463-468.
[Ullah 2003b] Ullah, A.H.; Sethumadhavan, K.; Mullaney, E.J.; Ziegelhoffer, T.; Austin-Phillips, S. Fungal phyA gene expressed in potato leaves produces active and stable phytase (2003), Biochem. Biophys. Res. Commun., 306, 603-609.
[Oh 2001] Oh, B.C.; Chang, B.S.; Park, K.H.; Ha, N.C.; Kim, H.K.; Oh, B.H.; Oh, T.K. Calcium-dependent catalytic activity of a novel phytase from Bacillus amyloliquefaciens DS11 (2001), Biochemistry, 40, 9669-9676.
[Casey 2003] Casey, A.; Walsh, G. Purification and characterization of extracellular phytase from Aspergillus niger ATCC 9142 (2003), Bioresour. Technol., 86, 183-188.
[Vohra 2001] Vohra, A.; Satyanarayana, T. Phytase production by the yeast, Pichia anomala (2001), Biotechnol. Lett., 23, 551-554.
[Kim 2003] Kim, H.W.; Kim, Y.O.; Lee, J.H.; Kim, K.K.; Kim, Y.J. Isolation and characterization of a phytase with improved properties from Citrobacter braakii (2003), Biotechnol. Lett., 25, 1231-1234.
[Vohra 2003] Vohra, A.; Satyanarayana, T. Phytases: microbial sources, production, purification, and potential biotechnological applications (2003), Crit. Rev. Biotechnol., 23, 29-60.
[Cho 2003] Cho, J.S.; Lee, C.W.; Kang, S.H.; Lee, J.C.; Bok, J.D.; Moon, Y.S.; Lee, H.G.; Kim, S.C.; Choi, Y.J. Purification and characterization of a phytase from Pseudomonas syringae MOK1 (2003), Curr. Microbiol., 47, 290-294.
[Tomschy 2000a] Tomschy, A.; Wyss, M.; Kostrewa, D.; Vogel, K.; Tessier, M.; Hofer, S.; Burgin, H.; Kronenberger, A.; Remy, R.; van Loon, A.P.; Pasamontes, L. Active site residue 297 of Aspergillus niger phytase critically affects the catalytic properties (2000), FEBS Lett., 472, 169-172.
[Tseng 2000] Tseng, Y.H.; Fang, T.J.; Tseng, S.M. Isolation and characterization of a novel phytase from Penicillium simplicissimum (2000), FEMS Microbiol. Rev., 45, 121-127.
[Wang 2004a] Wang, X.Y.; Meng, F.G.; Zhou, H.M. Unfolding and inactivation during thermal denaturation of an enzyme that exhibits phytase and acid phosphatase activities (2004), Int. J. Biochem. Cell Biol., 36, 447-459.
[Greiner 2002] Greiner, R. Purification and characterization of three phytases from germinated lupine seeds (Lupinus albus var. amiga) (2002), J. Agric. Food Chem., 50, 6858-6864.
[Casey 2004] Casey, A.; Walsh, G. Identification and characterization of a phytase of potential commercial interest (2004), J. Biotechnol., 110, 313-322.
[Choi 2001] Choi, Y.M.; Suh, H.J.; Kim, J.M. Purification and properties of extracellular phytase from Bacillus sp. KHU-10 (2001), J. Protein Chem., 20, 287-292.
[Andriotis 2003] Andriotis, V.M.; Ross, J.D. Isolation and characterisation of phytase from dormant Corylus avellana seeds (2003), Phytochemistry, 64, 689-699.
[Hegeman 2001] Hegeman, C.E.; Grabau, E.A. A novel phytase with sequence similarity to purple acid phosphatases is expressed in cotyledons of germinating soybean seedlings (2001), Plant Physiol., 126, 1598-1608.
[Tomschy 2000b] Tomschy, A.; Tessier, M.; Wyss, M.; Brugger, R.; Broger, C.; Schnoebelen, L.; van Loon, A.P.; Pasamontes, L. Optimization of the catalytic properties of Aspergillus fumigatus phytase based on the three-dimensional structure (2000), Protein Sci., 9, 1304-1311.
[Shin 2001] Shin, S.; Ha, N.C.; Oh, B.C.; Oh, T.K.; Oh, B.H. Enzyme mechanism and catalytic property of beta propeller phytase (2001), Structure, 9, 851-858.
[Sung 2005] Sung, H.G.; Shin, H.T.; Ha, J.K.; Lai, H.L.; Cheng, K.J.; Lee, J.H. Effect of germination temperature on characteristics of phytase production from barley (2005), Bioresour. Technol., 96, 1297-1303.
[Lee 2005] Lee, S.; Kim, T.; Stahl, C.H.; Lei, X.G. Expression of Escherichia coli AppA2 phytase in four yeast systems (2005), Biotechnol. Lett., 27, 327-334.
[Haraldsson 2005] Haraldsson, A.K.; Veide, J.; Andlid, T.; Alminger, M.L.; Sandberg, A.S. Degradation of phytate by high-phytase Saccharomyces cerevisiae strains during simulated gastrointestinal digestion (2005), J. Agric. Food Chem., 53, 5438-5444.
[Vats 2005] Vats, P.; Banerjee, U.C. Biochemical characterisation of extracellular phytase (myo-inositol hexakisphosphate phosphohydrolase) from a hyper-producing strain of Aspergillus niger van Teighem (2005), J. Ind. Microbiol. Biotechnol., 32, 141-147.
[Kim 2006] Kim, T.; Mullaney, E.J.; Porres, J.M.; Roneker, K.R.; Crowe, S.; Rice, S.; Ko, T.; Ullah, A.H.; Daly, C.B.; Welch, R.; Lei, X.G. Shifting the pH profile of Aspergillus niger PhyA phytase to match the stomach pH enhances its effectiveness as an animal feed additive (2006), Appl. Environ. Microbiol., 72, 4397-4403.
[Bohn 2007] Bohn, L.; Josefsen, L.; Meyer, A.S.; Rasmussen, S.K. Quantitative analysis of phytate globoids isolated from wheat bran and characterization of their sequential dephosphorylation by wheat phytase (2007), J. Agric. Food Chem., 55, 7547-7552.
[Ragon 2008] Ragon, M.; Neugnot-Roux, V.; Chemardin, P.; Moulin, G.; Boze, H. Molecular gene cloning and overexpression of the phytase from Debaryomyces castellii CBS 2923 (2008), Protein Expr. Purif., 58, 275-283.
[Li 2008] Li, X.; Chi, Z.; Liu, Z.; Yan, K.; Li, H. Phytase production by a marine yeast Kodamea ohmeri BG3 (2008), Appl. Biochem. Biotechnol., 149, 183-193.
[Huang 2009] Huang, H.; Shi, P.; Wang, Y.; Luo, H.; Shao, N.; Wang, G.; Yang, P.; Yao, B. Gene diversity of beta-propeller phytase in the intestinal contents of grass carp insight into the major phosphorus release from phytate in nature (2009), Appl. Environ. Microbiol., 75, 1508-1516.
[Kim 2008] Kim, M.S.; Weaver, J.D.; Lei, X.G. Assembly of mutations for improving thermostability of Escherichia coli AppA2 phytase (2008), Appl. Microbiol. Biotechnol., 79, 751-758.
[Huang 2008] Huang, H.; Luo, H.; Wang, Y.; Fu, D.; Shao, N.; Wang, G.; Yang, P.; Yao, B. A novel phytase from Yersinia rohdei with high phytate hydrolysis activity under low pH and strong pepsin conditions (2008), Appl. Microbiol. Biotechnol., 80, 417-426.
[Promdonkoy 2009] Promdonkoy, P.; Tang, K.; Sornlake, W.; Harnpicharnchai, P.; Kobayashi, R.S.; Ruanglek, V.; Upathanpreecha, T.; Vesaratchavest, M.; Eurwilaichitr, L.; Tanapongpipat, S. Expression and characterization of Aspergillus thermostable phytases in Pichia pastoris (2009), FEMS Microbiol. Lett., 290, 18-24.
[Shedova 2008] Shedova, E.; Lipasova, V.; Velikodvorskaya, G.; Ovadis, M.; Chernin, L.; Khmel, I. Phytase activity and its regulation in a rhizospheric strain of Serratia plymuthica (2008), Folia Microbiol. (Praha), 53, 110-114.
[Pavlova 2008] Pavlova, K.; Gargova, S.; Hristozova, T.; Tankova, Z. Phytase from antarctic yeast strain Cryptococcus laurentii AL27 (2008), Folia Microbiol. (Praha), 53, 29-34.
[Ullah 2008a] Ullah, A.H.; Sethumadhavan, K.; Mullaney, E.J. Salt effect on the pH profile and kinetic parameters of microbial phytases (2008), J. Agric. Food Chem., 56, 3398-3402.
[Ullah 2008b] Ullah, A.H.; Sethumadhavan, K.; Mullaney, E.J. Unfolding and refolding of Aspergillus niger PhyB phytase: role of disulfide bridges (2008), J. Agric. Food Chem., 56, 8179-8183.
[Rao 2008] Rao, D.E.; Rao, K.V.; Reddy, V.D. Cloning and expression of Bacillus phytase gene (phy) in Escherichia coli and recovery of active enzyme from the inclusion bodies (2008), J. Appl. Microbiol., 105, 1128-1137.
[Singh 2008] Singh, B.; Satyanarayana, T. Phytase production by Sporotrichum thermophile in a cost-effective cane molasses medium in submerged fermentation and its application in bread (2008), J. Appl. Microbiol., 105, 1858-1865.
[Correia 2008] Correia, I.; Aksu, S.; Adao, P.; Pessoa, J.C.; Sheldon, R.A.; Arends, I.W. Vanadate substituted phytase: Immobilization, structural characterization and performance for sulfoxidations (2008), J. Inorg. Biochem., 102, 318-329.
[Shao 2008] Shao, N.; Huang, H.; Meng, K.; Luo, H.; Wang, Y.; Yang, P.; Yao, B. Cloning, expression, and characterization of a new phytase from the phytopathogenic bacterium Pectobacterium wasabiae DSMZ 18074 (2008), J. Microbiol. Biotechnol., 18, 1221-1226.
[Farhat 2008] Farhat, A.; Chouayekh, H.; Ben Farhat, M.; Bouchaala, K.; Bejar, S. Gene cloning and characterization of a thermostable phytase from Bacillus subtilis US417 and assessment of its potential as a feed additive in comparison with a commercial enzyme (2008), Mol. Biotechnol., 40, 127-135.
[Watanabe 2009] Watanabe, T.; Ikeda, H.; Masaki, K.; Fujii, T.; Iefuji, H. Cloning and characterization of a novel phytase from wastewater treatment yeast Hansenula fabianii J640 and expression in Pichia pastoris (2009), J. Biosci. Bioeng., 108, 225-230.
[Dionisio 2011] Dionisio, G.; Madsen, C.; Holm, P.; Welinder, K.; Jorgensen, M.; Stoger, E.; Arcalis, E.; Brinch-Pedersen, H. Cloning and characterization of purple acid phosphatase phytases from wheat, barley, maize, and rice (2011), Plant Physiol., 156, 1087-1100.
[Ariza 2013] Ariza, A.; Moroz, O.V.; Blagova, E.V.; Turkenburg, J.P.; Waterman, J.; Roberts, S.M.; Vind, J.; Sj?holm, C.; Lassen, S.F.; De Maria, L.; Glitsoe, V.; Skov, L.K.; Wilson, K.S. Degradation of phytate by the 6-phytase from Hafnia alvei: a combined structural and solution study (2013), PLoS ONE, 8, e65062.
[Chanderman 2016] Chanderman, A.; Puri, A.; Permaul, K.; Singh, S. Production, characteristics and applications of phytase from a rhizosphere isolated Enterobacter sp. ACSS (2016), Bioprocess Biosyst. Eng., 39, 1577-1587 .
[Pal Roy 2017] Pal Roy, M.; Datta, S.; Ghosh, S. A novel extracellular low-temperature active phytase from Bacillus aryabhattai RS1 with potential application in plant growth (2017), Biotechnol. Prog., 33, 633-641 .
[Garcia-Mantrana 2016] Garcia-Mantrana, I.; Yebra, M.J.; Haros, M.; Monedero, V. Expression of bifidobacterial phytases in Lactobacillus casei and their application in a food model of whole-grain sourdough bread (2016), Int. J. Food Microbiol., 216, 18-24 .
[Cizeikiene 2015] Cizeikiene, D.; Juodeikiene, G.; Bartkiene, E.; Damasius, J.; Paskevicius, A. Phytase activity of lactic acid bacteria and their impact on the solubility of minerals from wholemeal wheat bread (2015), Int. J. Food Sci. Nutr., 66, 736-742 .
[Yu 2015] Yu, P.; Wang, X.T.; Liu, J.W. Purification and characterization of a novel cold-adapted phytase from Rhodotorula mucilaginosa strain JMUY14 isolated from Antarctic (2015), J. Basic Microbiol., 55, 1029-1039 .
[Kim 2015] Kim, B.H.; Lee, J.Y.; Lee, P.C. Purification, sequencing and evaluation of a divergent phytase from Penicillium oxalicum KCTC6440 (2015), J. Gen. Appl. Microbiol., 61, 117-123 .
[Graminho 2015] Graminho, E.R.; Takaya, N.; Nakamura, A.; Hoshino, T. Purification, biochemical characterization, and genetic cloning of the phytase produced by Burkholderia sp. strain a13 (2015), J. Gen. Appl. Microbiol., 61, 15-23 .
[Tan 2015] Tan, H.; Wu, X.; Xie, L.; Huang, Z.; Gan, B.; Peng, W. Cloning, overexpression, and characterization of a metagenome-derived phytase with optimal activity at low pH (2015), J. Microbiol. Biotechnol., 25, 930-935 .
[Ribeiro Correa 2015] Ribeiro Correa, T.; de Queiroz, M.; de Araujo, E. Cloning, recombinant expression and characterization of a new phytase from Penicillium chrysogenum (2015), Microbiol. Res., 170, 205-212 .
[Fakhravar 2018] Fakhravar, A.; Hesampour, A. Rational design-based engineering of a thermostable phytase by site-directed mutagenesis (2018), Mol. Biol. Rep., 45, 2053-2061 .
[Demir 2018] Demir, Y.; Dikbas, N.; Beydemir, S. Purification and biochemical characterization of phytase enzyme from Lactobacillus coryniformis (MH121153) (2018), Mol. Biotechnol., 60, 783-790 .
[Holme 2017] Holme, I.; Dionisio, G.; Madsen, C.; Brinch-Pedersen, H. Barley HvPAPhy_a as transgene provides high and stable phytase activities in mature barley straw and in grains (2017), Plant Biotechnol. J., 15, 415-422 .
[Pal Roy 2016] Pal Roy, M.; Mazumdar, D.; Dutta, S.; Saha, S.P.; Ghosh, S. Cloning and expression of phytase appA gene from Shigella sp. CD2 in Pichia pastoris and comparison of properties with recombinant enzyme expressed in E. coli (2016), PLoS ONE, 11, e0145745 .
[Lee 2015] Lee, S.; Cho, J.; Bok, J.; Kang, S.; Choi, Y.; Lee, P. Characterization, gene cloning, and sequencing of a fungal phytase, PhyA, from Penicillium oxalicum PJ3 (2015), Prep. Biochem. Biotechnol., 45, 336-347 .
[Niu 2017] Niu, C.; Yang, P.; Luo, H.; Huang, H.; Wang, Y.; Yao, B. Engineering the residual side chains of HAP phytases to improve their pepsin resistance and catalytic efficiency (2017), Sci. Rep., 7, 42133 .